Pathway figure: Activation of the cyclic GMP-AMP (cGAMP) synthase (cGAS)-stimulator of IFN genes (STING) signaling pathway and AIM2/IFI16 inflammasome
Paper: Signaling Through Nucleic Acid Sensors and Their Roles in Inflammatory Diseases. Haruna Okude, et al. Front Immunol. 2020;11:625833. PMC7902034, F3
Automatic matches of the figure's words to Homo sapiens gene names (unchecked): SLC19A1, CGAS, IFI16, AIM2, IRF3, STIM1, GSDMD, IL1B

Caption: Activation of the cyclic GMP-AMP (cGAMP) synthase (cGAS)-stimulator of IFN genes (STING) signaling pathway and AIM2/IFI16 inflammasome. cGAS recognizes DNA in the cytosol and subsequently synthesizes the second messenger cGAMP from GTP and ATP. In the steady state, STIM1 interacts with STING to retain it on the endoplasmic reticulum (ER) membrane. Binding of cGAMP to STING induces the translocation of STING from the ER to the Golgi apparatus. Upon activation, enhanced interactions between STEEP and STING promote the trafficking of STING from the ER to the Golgi apparatus where it undergoes post-translational modifications such as palmitoylation. Activated STING on the Golgi apparatus recruits and activates TBK1 and the IKK complex (IKKα, IKKβ, and NEMO), which induce the production of type I IFNs and proinflammatory cytokines by IRF3 and NF-κB, respectively. cGAMP activates surrounding cells by being transferred to the extracellular space via SLC19A1, P2X7R, VRAC, and gap junctions. cGAS is associated with PI(4,5)P2 on the plasma membrane and is trafficked away from the nucleus to prevent the aberrant activation of cGAS by self-derived DNA. cGAS is also localized in the nucleus where its activity is inhibited by interactions with the nucleosome. Cytosolic DNA is recognized by ALRs, leading to the formation of an inflammasome composed of AIM2 or IFI16, ASC, and pro-Caspase-1. Within the inflammasome, Caspase-1 is activated by proteolytic cleavage from pro-Caspase-1 to Caspase-1. Activated Caspase-1 cleaves GSDMD, pro-IL-1β; and pro-IL-18. The N-terminus of GSDMD (GSDMD-N) forms a pore on the plasma membrane and induces cell death accompanied by the release of biologically active IL-1β and IL-18.
